MNXR94816: 2OHPH 5tn

Reaction: 2-Octaprenyl-6-hydroxyphenol (5 repeating units) (MNXM5483) [side 1] = 2-Octaprenyl-6-hydroxyphenol (5 repeating units) (MNXM5483) [side 2]
Mass and charge balanced. Transport between compartments.
Compounds:
- 2-Octaprenyl-6-hydroxyphenol (5 repeating units) (MNXM5483; biggM:2ohph_5)

The same reaction in each source database:
- BiGG 2OHPH_5tn (2OHPH 5tn): 2-Octaprenyl-6-hydroxyphenol (5 repeating units) [nucleus] = 2-Octaprenyl-6-hydroxyphenol (5 repeating units) [cytosol]
- ModelSEED rxn09830 (2-Octaprenyl-6-hydroxyphenol nuclear transport; 2-Octaprenyl-6-hydroxyphenol transport; 2OHPH_5tn): 2-Octaprenyl-6-hydroxyphenol (5 repeating units) [inside] = 2-Octaprenyl-6-hydroxyphenol (5 repeating units) [outside]
